a (2E,4S)-4-methylhex-2-enoyl-[acp] (cpd48515) in ModelSEED biochemistry

formula C21H36N3O9PR2S, charge 0; SMILES *[NH2+][C@@H](COP(=O)([O-])OCC(C)(C)[C@@H](O)C(=O)NCCC(=O)NCCSC(=O)/C=C/[C@@H](C)CC)C(*)=O

MetaCyc 4-Methylhexenoyl-ACP

Formed in:
- a (4S,3R)-3-hydroxy-4-methylhexanoyl-[acp] <=> H2O + a (2E,4S)-4-methylhex-2-enoyl-[acp] (rxn57519)
- NADP + a (4S)-4-methylhexanoyl-[acp] <=> NADPH + H+ + a (2E,4S)-4-methylhex-2-enoyl-[acp] (rxn57683)
- NAD + a (4S)-4-methylhexanoyl-[acp] <=> NADH + H+ + a (2E,4S)-4-methylhex-2-enoyl-[acp] (rxn57798)